Organism: Mus musculus

Ligands in cell-cell communication lists:
Slc32a1+Gad1: listed by CellChatDB v2; GABA-A signalling; non-protein signaling; PMID 34417930, 23038269
Slc32a1+Gad2: listed by CellChatDB v2; GABA-A signalling; non-protein signaling; PMID 34417930, 23038269
Slc6a1+Gad1: listed by CellChatDB v2; GABA-A signalling; non-protein signaling; PMID 34417930, 23038269
Slc6a1+Gad2: listed by CellChatDB v2; GABA-A signalling; non-protein signaling; PMID 34417930, 23038269
Slc6a11+Gad1: listed by CellChatDB v2; GABA-A signalling; non-protein signaling; PMID 34417930, 23038269
Slc6a11+Gad2: listed by CellChatDB v2; GABA-A signalling; non-protein signaling; PMID 34417930, 23038269
Slc6a12+Gad1: listed by CellChatDB v2; GABA-A signalling; non-protein signaling; PMID 34417930, 23038269
Slc6a12+Gad2: listed by CellChatDB v2; GABA-A signalling; non-protein signaling; PMID 34417930, 23038269
Slc6a13+Gad1: listed by CellChatDB v2; GABA-A signalling; non-protein signaling; PMID 34417930, 23038269
Slc6a13+Gad2: listed by CellChatDB v2; GABA-A signalling; non-protein signaling; PMID 34417930, 23038269
Slc6a6+Gad1: listed by CellChatDB v2; GABA-A signalling; non-protein signaling; PMID 34417930, 23038269
Slc6a6+Gad2: listed by CellChatDB v2; GABA-A signalling; non-protein signaling; PMID 34417930, 23038269
Slc6a8+Gad1: listed by CellChatDB v2; GABA-A signalling; non-protein signaling; PMID 34417930, 23038269
Slc6a8+Gad2: listed by CellChatDB v2; GABA-A signalling; non-protein signaling; PMID 34417930, 23038269

Receptor: Gabra1+Gabrb2+Gabrg2